Organism: Escherichia fergusonii (strain ATCC 35469 / DSM 13698 / CCUG 18766 / IAM 14443 / JCM 21226 / LMG 7866 / NBRC 102419 / NCTC 12128 / CDC 0568-73)

Member: GTP 3',8-cyclase, gene moaA (EFER_2330), UniProt B7LJY1, EC 4.1.99.22
  GTP + AH2 + S-adenosyl-L-methionine = (8S)-3',8-cyclo-7,8-dihydroguanosine 5'-triphosphate + 5'-deoxyadenosine + L-methionine + A + H(+) [RHEA:49576]
  Cofactors: [4Fe-4S] cluster
  Function: Catalyzes the cyclization of GTP to (8S)-3',8-cyclo-7,8-dihydroguanosine 5'-triphosphate.
  Evidence for the pathway: by sequence model
Member: Cyclic pyranopterin monophosphate synthase, gene moaC (EFER_2328), UniProt B7LJX9, EC 4.6.1.17
  (8S)-3',8-cyclo-7,8-dihydroguanosine 5'-triphosphate = cyclic pyranopterin phosphate + diphosphate [RHEA:49580]
  Evidence for the pathway: by sequence model

Pathway: molybdopterin biosynthesis (cofactor biosynthesis) in Escherichia fergusonii (strain ATCC 35469 / DSM 13698 / CCUG 18766 / IAM 14443 / JCM 21226 / LMG 7866 / NBRC 102419 / NCTC 12128 / CDC 0568-73).
